Proposed model for impaired apoptotic response to hMPV infection in NECs from asthmatics
Human Metapneumovirus Impairs Apoptosis of Nasal Epithelial Cells in Asthma via HSP70. Engin Baturcam, et al. J Innate Immun. 2017 Jan;9(1):52-64. PMC6738830, Fig. 6

Proposed model for impaired apoptotic response to hMPV infection in NECs from asthmatics. HMPV induced sustained ER stress and activated the maladaptive UPR through the PERK pathway. GADD34 maintained the ER burden and the pro-apoptotic BH3-only proteins NOXA and PUMA altered mitochondrial integrity. However, downstream formation of the apoptosome was compromised by hMPV-induced HSP70, which impaired caspase-9 and caspase-3/7 activation. This defect in the execution of intrinsic apoptosis resulted in elevated infection in NECs from asthmatic subjects.

Text mining of the figure suggests these Homo sapiens genes: BAX, EIF2A, ATF4
